# GIST

Organism: Homo sapiens
Source: PhosphoSitePlus disease-associated sites

Proteins with increased modification (1):
- KIT (KIT proto-oncogene, receptor tyrosine kinase): Y721-p increased; Y703-p increased; PMID 15007386
